yfhB
Bacillus subtilis 168, DBTBS 4.1

Genes
Genes Synonyms Direction Genome position Function COG ID
yfhB
+ 922618..923499 COG0384R

Operon evidence: ND
Reference:
Comments: Northern blotting results in BSORF show a yfhB, a yfhC, and a yfhBC transcript.

Promoters

No Data

Terminator

No Data
